Pathway figure: Hippo signaling pathway in ALI
Paper: Hippo signaling pathway and respiratory diseases. Weifeng Tang, et al. Cell Death Discov. 2022;8:213. PMC9021242, F2
Text mining of the figure suggests these Homo sapiens genes: S1PR2, CDH5, MMP2, WNT7B, FGF10

Caption: During epithelial damage, BSCs are activated and recruited to the site of lung injury. Surviving differentiated epithelial cells recruit integrin-linked kinases to adhesion sites with the injury, which result in degradation of Merlin, downregulation of the hippo pathway, and the secretion of Wnt7b. The Wnt7b induces ASMCs to release Fgf10, which binds to Fgfr2b on BSCs to mobilize and amplify stem/progenitor cell populations by inhibiting premature differentiation of BSCs, thereby promoting lung regeneration. In addition, S1P released by LMVECs promotes the proliferation and differentiation of AECIIs through the S1P-S1PR2-YAP signaling axis, thus regulating alveolar epithelial repair. Meanwhile, YAP promotes the germination and remodeling of neovascules through various angiogenesis factors such as Ang2, MMP2, VE-cadherin, α‐SMA, and PGC1α. Note: ALI acute lung injury; BSCs basal stem/progenitor cells, ASMCs airway smooth muscle cells, Fgf10 fibroblast growth factor 10, Fgfr2b fibroblast growth factor receptor 2, S1P sphingosine-1-phosphate, LMVECs lung microvascular endothelial cells, AECIIs type II alveolar epithelial cells, AECI type I alveolar epithelial cells, YAP Yes-associated protein, Ang2 Angiopoietin-2, MMP2 matrix metallopeptidase 2, α‐SMA α-smooth muscle actin, PGC1α peroxisome proliferator-activated receptor γ coactivator 1α.
